Caption: Schematic representation of the reconstructed metabolic pathways within the cells of canonical Nitrospira LAS18 and comammox Nitrospira LAS72. Enzymes or pathways unique to LAS72 are shown in red, those specific to LAS18 are shown in blue, and those shared by both are shown in gray
Paper: Potential survival strategies of novel comammox and nitrite-oxidizing Nitrospira synthesizing osmoprotectants in a wastewater microbiome treating high-ammonia brackish landfill leachate. Shohei Yasuda, et al. Microbiome. 2026;14(NA). PMC13032477, F4
Pathway figure: Reconstructed metabolic pathways within the cells of canonical Nitrospira LAS18 and comammox Nitrospira LAS72
